Activated NTRK2 signals through FRS2 and FRS3

Organism: Homo sapiens
Source: Reactome R-HSA-9028731; GO: neurotrophin TRK receptor signaling pathway (GO:0048011)

Adapter proteins FRS2 and FRS3 can both bind to the cytoplasmic tail of activated NTRK2 (TRKB) receptor, which is followed by NTRK2-mediated phosphorylation of FRS2 and FRS3. NTRK2 signaling through FRS3 has been poorly characterized (Easton et al. 1999, Yuen and Mobley 1999, Dixon et al. 2006, Zeng et al. 2014). Phosphorylated FRS2 is known to recruit GRB2 (presumably in complex with SOS1) and PTPN11 (SHP2) to activated NTRK2, leading to augmentation of RAS signaling (Easton et al. 1999, Easton 2006).
References, PMID: 16573649, 10486198, 16697063, 24470253, 10196222

Parent pathway: Signaling by NTRK2 (TRKB)

Steps in order:

Step 1. Activated NTRK2 binds FRS2
Reaction: Frs2 [cytosol] + BDNF,NTF4:p-5Y-NTRK2 [plasma membrane] => BDNF,NTF4:p-5Y-NTRK2:FRS2 [plasma membrane]
Activation of NTRK2 (TrkB) by binding to BDNF or NTF4 (NT-4) leads to phosphorylation of FRS2 (also known as SNT or FRS2alpha) (Yuen and Mobley 1999). FRS2 binds to phosphorylated tyrosine Y516 of activated NTRK2 (Zeng et al. 2014 - Y516 is mislabeled as Y512 in the paper). Human FRS2 was also shown to bind to intracellular domain of rat Ntrk2 (Dixon et al. 2006).
Where:
  BDNF,NTF4:p-5Y-NTRK2 = any of BDNF:p-5Y-NTRK2 homodimer, NT-4:p-5Y-TRKB homodimer
  BDNF:p-5Y-NTRK2 homodimer = complex of p-5Y-NTRK2, BDNF:p-5Y-TRKB
  p-5Y-NTRK2: with O4'-phospho-L-tyrosine at 516, O4'-phospho-L-tyrosine at 702, O4'-phospho-L-tyrosine at 706, O4'-phospho-L-tyrosine at 707, O4'-phospho-L-tyrosine at 817
  BDNF:p-5Y-TRKB = complex of p-5Y-NTRK2, BDNF homodimer
  BDNF homodimer = complex of 2 BDNF
  NT-4:p-5Y-TRKB homodimer = complex of NT-4:p-5Y-TRKB, p-5Y-NTRK2
  NT-4:p-5Y-TRKB = complex of NTF4 homodimer, p-5Y-NTRK2
  NTF4 homodimer = complex of 2 NTF4
  BDNF,NTF4:p-5Y-NTRK2:FRS2 = complex of Frs2, BDNF,NTF4:p-5Y-NTRK2
References, PMID: 10486198, 16697063, 24470253
Follows, from another pathway: BDNF-bound NTRK2 dimers trans-autophosphorylate (in BDNF activates NTRK2 (TRKB) signaling); NTF4-bound NTRK2 dimers trans-autophosphorylate (in NTF4 activates NTRK2 (TRKB) signaling)
Leads to: step 2

Step 2. NTRK2 phosphorylates FRS2
Reaction: ATP [cytosol] + BDNF,NTF4:p-5Y-NTRK2:FRS2 [plasma membrane] => ADP [cytosol] + BDNF,NTF4:p-5Y-NTRK2:p-Y-FRS2 [plasma membrane]
Catalyst: BDNF,NTF4:p-5Y-NTRK2:FRS2 [plasma membrane], protein tyrosine kinase activity (active unit: BDNF,NTF4:p-5Y-NTRK2) (EC 2.7.10.2)
Activated NTRK2 (TRKB) phosphorylates FRS2 (also known as FRS2alpha or SNT) on unknown tyrosine residues (Yuen and Mobley 1999, Easton et al. 1999).
Where:
  BDNF,NTF4:p-5Y-NTRK2:p-Y-FRS2 = complex of p-Y-FRS2, BDNF,NTF4:p-5Y-NTRK2
  p-Y-FRS2: with O4'-phospho-L-tyrosine
References, PMID: 10486198, 10196222
Leads to: step 3, step 4

Step 3. NTRK2-phosphorylated FRS2 binds GRB2
Reaction: GRB2-1:SOS1 [cytosol] + BDNF,NTF4:p-5Y-NTRK2:p-Y-FRS2 [plasma membrane] => BDNF,NTF4:p-5Y-NTRK2:p-Y-FRS2:GRB2-1:SOS1 [plasma membrane]
BDNF treatment induces formation of a complex between FRS2 and GRB2 and leads to activation of RAS signaling. It is assumed that SOS1 is in complex with GRB2, although this has not been experimentally verified (Easton et al. 1999).
Where:
  GRB2-1:SOS1 = complex of GRB2-1, SOS1
  BDNF,NTF4:p-5Y-NTRK2:p-Y-FRS2:GRB2-1:SOS1 = complex of GRB2-1:SOS1, BDNF,NTF4:p-5Y-NTRK2:p-Y-FRS2
References, PMID: 10196222
Leads to: step 5

Step 4. NTRK2-phosphorylated FRS2 binds PTPN11
Reaction: BDNF,NTF4:p-5Y-NTRK2:p-Y-FRS2 [plasma membrane] + PTPN11 [cytosol] => BDNF,NTF4:p-5Y-NTRK2:p-Y-FRS2:PTPN11 [plasma membrane]
Protein tyrosine phosphatase PTPN11 (SHP2) binds to FRS2 (also known as FRS2alpha or STN1) upon phosphorylation of FRS2 by activated NTRK2 (TRKB) (Easton et al. 2006).
Where:
  BDNF,NTF4:p-5Y-NTRK2:p-Y-FRS2:PTPN11 = complex of BDNF,NTF4:p-5Y-NTRK2:p-Y-FRS2, PTPN11
References, PMID: 16573649
Leads to: step 5

Step 5. NTRK2 activates RAS signaling through FRS2
Reaction: p21 RAS:GDP [plasma membrane] + GTP [cytosol] => GDP [cytosol] + p21 RAS:GTP [plasma membrane]
Catalyst: BDNF,NTF4:p-5Y-NTRK2:p-Y-FRS2:GRB2-1:SOS1 [plasma membrane], guanyl-nucleotide exchange factor activity (active unit: SOS1)
Activators (+): BDNF,NTF4:p-5Y-NTRK2:p-Y-FRS2:PTPN11 [plasma membrane]
FRS2 is involved in TRKB-mediated activation of RAS signaling. The exact mechanism has not been elucidated. It is likely that SOS1, in complex with GRB2, recruited to activated NTRK2 (TRKB) receptor through phosphorylated FRS2, catalyzes guanine nucleotide exchange on RAS (HRAS, KRAS or NRAS), resulting in formation of the active RAS:GTP complex and initiation of RAS/RAF/MAPK signaling. PTPN11 (SHP2) facilitates FRS2-mediated activation of RAS downstream of NTRK2, possibly by contributing to GRB2 recruitment (Easton et al. 1999, Easton et al. 2006).
Where:
  p21 RAS:GDP = complex of GDP, mature p21 RAS
  mature p21 RAS = any of S-Farn-Me-PalmS KRAS4A, S-Farn-Me PalmS NRAS, S-Farn-Me-2xPalmS HRAS, S-Farn-Me KRAS4B
  S-Farn-Me-PalmS KRAS4A: with S-farnesyl-L-cysteine methyl ester at 186, S-palmitoyl-L-cysteine at 180
  S-Farn-Me PalmS NRAS: with S-farnesyl-L-cysteine methyl ester at 186, S-palmitoyl-L-cysteine at 181
  S-Farn-Me-2xPalmS HRAS: with S-farnesyl-L-cysteine methyl ester at 186, S-palmitoyl-L-cysteine at 181, S-palmitoyl-L-cysteine at 184
  S-Farn-Me KRAS4B: with S-farnesyl-L-cysteine methyl ester at 185
  p21 RAS:GTP = complex of GTP, mature p21 RAS
References, PMID: 16573649, 10196222

Step 6. Activated NTRK2 binds FRS3
Reaction: FRS3 + BDNF,NTF4:p-5Y-NTRK2 => BDNF,NTF4:p-5Y-NTRK2:FRS3
Compartment: plasma membrane
Activated NTRK2 (TRKB) binds FRS3 (also known as FRS2beta or STN2) (Yamada et al. 2001, Dixon et al. 2006).
Where:
  BDNF,NTF4:p-5Y-NTRK2:FRS3 = complex of FRS3, BDNF,NTF4:p-5Y-NTRK2
References, PMID: 11432792, 16697063
Follows, from another pathway: BDNF-bound NTRK2 dimers trans-autophosphorylate (in BDNF activates NTRK2 (TRKB) signaling); NTF4-bound NTRK2 dimers trans-autophosphorylate (in NTF4 activates NTRK2 (TRKB) signaling)
Leads to: step 7

Step 7. NTRK2 phosphorylates FRS3
Reaction: ATP [cytosol] + BDNF,NTF4:p-5Y-NTRK2:FRS3 [plasma membrane] => ADP [cytosol] + BDNF,NTF4:p-5Y-NTRK2:p-Y-FRS3 [plasma membrane]
Catalyst: BDNF,NTF4:p-5Y-NTRK2:FRS3 [plasma membrane], protein tyrosine kinase activity (active unit: BDNF,NTF4:p-5Y-NTRK2) (EC 2.7.10.2)
Activated NTRK2 (TRKB) receptor phosphorylates FRS3 (also known as FRS2beta or STN2). Downstream of NTRK1 (TRKA)-mediated recruitment and phosphorylation, phosphorylated FRS3 binds to GRB2, SHP2 (PTPN11) and CKS proteins (CKS1, also known as CKS1B, and CKS2). FRS3 binding to GRB2, PTPN11 and CKSs has not been examined in the context of NTRK2 signaling (Dixon et al. 2006).
Where:
  BDNF,NTF4:p-5Y-NTRK2:p-Y-FRS3 = complex of p-Y-FRS3, BDNF,NTF4:p-5Y-NTRK2
  p-Y-FRS3: with O4'-phospho-L-tyrosine
References, PMID: 16697063

Participating genes (11): BDNF, FRS2, FRS3, GRB2, HRAS, KRAS, NRAS, NTF4, NTRK2, PTPN11, SOS1